Serinc1, serine incorporator 1 (Mus musculus)
=============================================

Lipid-related gene in the LIPID MAPS Proteome Database (LMP003653). Gene ID 56442. UniProt Q9QZI8.

Synonyms: 1500011D18Rik; AI315070; AIGP-2; TMS-2; Tde1l; Tde2; Tms2; mKIAA1253
Map Location: 10 B4 10
GO function: L-serine transmembrane transporter activity (IEA)
GO process: phosphatidylserine metabolic process (IEA); positive regulation of transferase activity (IEA); sphingolipid metabolic process (IEA)
GO component: endoplasmic reticulum membrane (IEA); extracellular vesicular exosome (IEA); plasma membrane (IDA)
Domains: Serine incorporator 1; Serine incorporator/TMS membrane protein